MNXR200745: reaction in the MetaNetX namespace

Reaction: D-glucose 6-phosphate [side 1] + H(+) [side 1] + ADP [side 1] + phosphate [side 1] = D-glucose 6-phosphate [side 2] + ATP [side 1] + H2O [side 1]
Mass and charge balanced. Transport between compartments.
Compounds:
- D-glucose 6-phosphate (MNXM1364111; chebi:61548), C6H11O9P, charge -2, SMILES O=P([O-])([O-])OC[C@H]1OC(O)[C@H](O)[C@@H](O)[C@@H]1O
- H(+) (MNXM1; mnx:PROTON), H, charge 1, SMILES [H+]
- ADP (MNXM40333; chebi:456216), C10H12N5O10P2, charge -3, SMILES NC1=NC=NC2=C1N=CN2[C@@H]1O[C@H](COP(=O)([O-])OP(=O)([O-])[O-])[C@@H](O)[C@H]1O
- phosphate (MNXM9; chebi:43474), HO4P, charge -2, SMILES [H]OP(=O)([O-])[O-]
- ATP (MNXM3; chebi:30616), C10H12N5O13P3, charge -4, SMILES NC1=NC=NC2=C1N=CN2[C@@H]1O[C@H](COP(=O)([O-])OP(=O)([O-])OP(=O)([O-])[O-])[C@@H](O)[C@H]1O
- H2O (WATER; mnx:WATER), H2O, charge 0, SMILES [H]O[H]
EC numbers: 7.5.2

The same reaction in each source database:
- MetaCyc TRANS-RXN2G6Z-80: D-glucopyranose 6-phosphate [outside] + ATP [inside] + H2O [inside] = D-glucopyranose 6-phosphate [inside] + ADP [inside] + phosphate [inside] + H+ [inside]
